Disruption of the regulatory function of dopamine signaling components. leads to Increase, transcription of the dopamine transporter (SLC6A3) gene
Key event relationship 3668, AOP-Wiki
Upstream event: Disruption of the regulatory function of dopamine signaling components.
Downstream event: Increase, transcription of the dopamine transporter (SLC6A3) gene

Part of:
- Behavioral abnormalities due to increased expression of dopamine transporter and receptor-related genes (AOP 611)